EC 4.1.1.4, acetoacetate decarboxylase (SABIO-RK enzyme)
Other names: acetoacetate carboxy-lyase (acetone-forming); acetoacetic acid decarboxylase; acetoacetate carboxy-lyase
Class: Lyases > Carbon-carbon lyases > carboxy-lyases

Reactions measured:
- Acetoacetate <-> CO2 + Acetone